Organism: Streptococcus equi subsp. zooepidemicus MGCS10565
Source: RegPrecise 3
Regulator type: RNA regulatory element
Size: 2 genes in 1 operons
Method: comparative genomics reconstruction; positions are relative to the first gene's start codon

Regulated operons:
- rplM-rpsI. Element: CGGTATTGTTTACCC... at -126 (score 55.3). Genes: rplM (Sez_1746): LSU ribosomal protein L13p (L13Ae); rpsI (Sez_1745): SSU ribosomal protein S9p (S16e).

Regulon: L13_leader regulon
Biological process: Ribosome biogenesis
Regulator family: RF00555
Regulog: L13_leader - Streptococcaceae
